Regulon: MurR regulon
Organism: Lactobacillus plantarum WCFS1
Source: RegPrecise 3
Regulator type: Transcription factor
Size: 5 genes in 1 operons
Method: comparative genomics reconstruction; positions are relative to the first gene's start codon
Biological process: N-acetylmuramate utilization
Effector: N-acetylmuramate-6-phosphate
Regulator family: RpiR
Regulator locus tag: lp_3521
Regulog: MurR - Lactobacillaceae

Regulated operons:
Operon murX-murQ-murP-murR-murO
  Site: AAGTAATTTAGTTTCTT at -110 (score 5.5)
  murX (lp_3524): Predicted outer membrane protein
  murQ (lp_3523): N-acetylmuramic acid 6-phosphate etherase (EC 4.2.-.-)
  murP (lp_3522): MurNAc-specific PTS system, EIIBC component
  murR (lp_3521): N-acetylmuramate utilization transcriptional regulator MurR, RpiR family
  murO (lp_3520): MurNAc-specific PTS system, EIIBA component
